Text mining of the figure suggests these Homo sapiens genes: SRSF3, SRSF1, HNRNPL

Caption: The crosstalk between SRSF3 and other splicing regulators in the regulation of gene expression. There are antagonistic effects among SRSF3, SRSF1, and HnRNP L on alternative splicing or 5'ss selection, involving the key genes or signaling pathways, such as the Wnt/β-catenin pathway, MCC protein, and Rac1b.
Paper: Emerging Roles of SRSF3 as a Therapeutic Target for Cancer. Zhixia Zhou, et al. Front Oncol. 2020;10:577636. PMC7544984, F6
Pathway figure: Crosstalk between SRSF3 and other splicing regulators in the regulation of gene expression
